FOXO1-FOXO3-FOXO4-phosphate complex

Organism: Homo sapiens
Cofactors: Phosphate

Reactions it takes part in
AKT1_phosphate-phosphate complex + Forkhead box protein O3 (FOXO3) => [FOXO1-FOXO3-FOXO4-phosphate complex:14-3-3 protein eta (YWHAH)]

Subunits
Forkhead box protein O3 (FOXO3, UniProt O43524). Transcriptional activator which triggers apoptosis in the absence of survival factors, including neuronal cell death upon oxidative stress. Recognizes and binds to the DNA sequence 5'-[AG]TAAA[TC]A-3'. Participates in post-transcriptional regulation of MYC: following phosphorylation by MAPKAPK5, promotes induction of miR-34b and miR-34c expression, 2 post-transcriptional regulators of MYC that bind to the 3'UTR of MYC transcript and prevent its translation.
Forkhead box protein O1 (FOXO1, UniProt Q12778). Transcription factor that is the main target of insulin signaling and regulates metabolic homeostasis in response to oxidative stress. Binds to the insulin response element (IRE) with consensus sequence 5'-TT[G/A]TTTTG-3' and the related Daf-16 family binding element (DBE) with consensus sequence 5'-TT[G/A]TTTAC-3'. Activity suppressed by insulin. Main regulator of redox balance and osteoblast numbers and controls bone mass. Orchestrates the endocrine function of the skeleton in regulating glucose metabolism. Acts synergistically with ATF4 to suppress osteocalcin/BGLAP activity, increasing glucose levels and triggering glucose intolerance and insulin insensitivity. Also suppresses the transcriptional activity of RUNX2, an upstream activator of osteocalcin/BGLAP. In hepatocytes, promotes gluconeogenesis by acting together with PPARGC1A and CEBPA to activate the expression of genes such as IGFBP1, G6PC and PCK1. Important regulator of cell death acting downstream of CDK1, PKB/AKT1 and SKT4/MST1. Promotes neural cell death. Mediates insulin action on adipose tissue. Regulates the expression of adipogenic genes such as PPARG during preadipocyte differentiation and, adipocyte size and adipose tissue-specific gene expression in response to excessive calorie intake. Regulates the transcriptional activity of GADD45A and repair of nitric oxide-damaged DNA in beta-cells. Required for the autophagic cell death induction in response to starvation or oxidative stress in a transcription-independent manner.
Forkhead box protein O4 (FOXO4, UniProt P98177). Transcription factor involved in the regulation of the insulin signaling pathway. Binds to insulin-response elements (IREs) and can activate transcription of IGFBP1. Down-regulates expression of HIF1A and suppresses hypoxia-induced transcriptional activation of HIF1A-modulated genes. Also involved in negative regulation of the cell cycle